Reaction: N-acetyl-alpha-D-galactosaminyl-diphospho-ditrans,octacis-undecaprenol + UDP-N-acetyl-alpha-D-galactosamine + UDP-N-acetyl-alpha-D-glucosamine + 2 UDP-alpha-D-galactose = Periplasmic O antigen group O:21 repeat unit on undecaprenyl diphosphate carrier + 4 UDP
Not balanced or not checked.
Compounds:
- N-acetyl-alpha-D-galactosaminyl-diphospho-ditrans,octacis-undecaprenol (MNXM1094356; biggM:udcdpgalnac)
- UDP-N-acetyl-alpha-D-galactosamine (MNXM1100890; chebi:67138), C17H25N3O17P2, charge -2, SMILES CC(=O)N[C@H]1[C@@H](OP(=O)([O-])OP(=O)([O-])OC[C@H]2O[C@@H](N3C=CC(=O)NC3=O)[C@H](O)[C@@H]2O)O[C@H](CO)[C@H](O)[C@@H]1O
- UDP-N-acetyl-alpha-D-glucosamine (MNXM1104529; chebi:57705), C17H25N3O17P2, charge -2, SMILES CC(=O)N[C@H]1[C@@H](OP(=O)([O-])OP(=O)([O-])OC[C@H]2O[C@@H](N3C=CC(=O)NC3=O)[C@H](O)[C@@H]2O)O[C@H](CO)[C@@H](O)[C@@H]1O
- UDP-alpha-D-galactose (MNXM1104754; chebi:66914), C15H22N2O17P2, charge -2, SMILES O=C1C=CN([C@@H]2O[C@H](COP(=O)([O-])OP(=O)([O-])O[C@H]3O[C@H](CO)[C@H](O)[C@H](O)[C@H]3O)[C@@H](O)[C@H]2O)C(=O)N1
- Periplasmic O antigen group O:21 repeat unit on undecaprenyl diphosphate carrier (MNXM1094363; biggM:udcdpgalnac_b1_3_gal_a1_4_gal_b1_3_galnac_a1_3_glcnac)
- UDP (MNXM1102128; chebi:58223), C9H11N2O12P2, charge -3, SMILES O=C1C=CN([C@@H]2O[C@H](COP(=O)([O-])OP(=O)([O-])[O-])[C@@H](O)[C@H]2O)C(=O)N1

The same reaction in each source database:
- BiGG: 4 UDP C9H11N2O12P2 + Periplasmic O antigen group O:21 repeat unit on undecaprenyl diphosphate carrier = UDP-N-acetyl-D-glucosamine + 2 UDPgalactose + UDP-N-acetyl-D-galactosamine + N-acetyl-alpha-D-galactosaminyl-diphospho-ditrans,octacis-undecaprenol

Names: Lumped glycosyltransferase reactions group O:21: galactosyltransferase, acetyl-galactosaminyltransferase, acetyl-glucosaminyltransferase

Source identifiers: BiGG GTLOA21
MetaNetX MNXR157930
